Reaction: (5Z,8Z,11Z,14Z)-eicosatetraenoyl-CoA (MNXM1104493) + H2O (WATER) = (5Z,8Z,11Z,14Z)-eicosatetraenoate (MNXM1107770) + H(+) (MNXM1) + CoA (MNXM727276)
Mass and charge balanced.

The same reaction in each source database:
- BiGG: Coenzyme A + H+ + Arachidonic acid = H2O H2O + C20:4-CoA
- BiGG: H2O H2O + C20:4-CoA = Coenzyme A + H+ + Arachidonic acid
- KEGG: Arachidonyl-CoA + H2O <=> CoA + Arachidonate
- Rhea: (5Z,8Z,11Z,14Z)-eicosatetraenoyl-CoA + H2O = (5Z,8Z,11Z,14Z)-eicosatetraenoate + CoA + H(+)
- SABIO-RK: H2O + Arachidonyl-CoA = Coenzyme A + Arachidonate
- ModelSEED: H2O + Arachidonyl-CoA = CoA + H+ + Arachidonate
- VMH: Water + arachidonoyl-CoA(4-) => h + Coenzyme A + arachidonate
- VMH: h + Coenzyme A + arachidonate => Water + arachidonoyl-CoA(4-)

Names: Palmitoyl Coenzyme A Hydrolase; Palmitoyl-CoA hydrolase Fatty acid elongation in mitochondria; R08183; rxn985_x; palmitoyl-CoA hydrolase; acyl-CoA hydrolase; palmitoyl-protein hydrolase
EC numbers: 3.1.2.2 (palmitoyl-CoA hydrolase); 3.1.2.20 (acyl-CoA hydrolase); 3.1.2.22 (palmitoyl-protein hydrolase)
Source identifiers: BiGG HMR_0410, BiGG r0308, KEGG R08183, Rhea 40151, SABIO-RK 6601, ModelSEED rxn11718, ModelSEED rxn33728, VMH HMR_0410, VMH r0308
MetaNetX MNXR146771
